# Uncharacterized ABC transporter permease ybbP (ybbP, b0496, UniProt P77504)

Organism: Escherichia coli K-12 MG1655
Location: Cell membrane; Multi-pass membrane protein (Potential)
General function: Secondary metabolites biosynthesis, transport and catabolism
Specific function: Specific function unknown

## Gene Ontology
Component: cell part; membrane

## References
PMID 9278503, PMID 16738553